Reactions and enzymes of one metabolic pathway
1. (S)-3-(imidazol-5-yl)lactate + NAD+ = 3-(imidazol-5-yl)pyruvate + NADH + H+
   enzyme: no enzyme assigned; 3-(imidazol-5-yl)lactate dehydrogenase (EC 1.1.1.111); L-lactate dehydrogenase (EC 1.1.1.27) [Homo sapiens LDHAL6A, LDHAL6B, LDHA, LDHB, LDHC; Mus musculus Ldha, Ldhb, Ldhc; Bacillus subtilis subsp. subtilis str. 168 ldh]
   note: NADP+ (see R04186); natural substrates
   ids: KEGG R04185,R04876; MetaCyc IMILACTDEHYDROG-RXN_WOP,RXN-7572; BRENDA BR29177_WOP
2. L-histidine + pyruvate = 3-(1H-imidazol-4-yl)-2-oxopropanoate + L-alanine
   enzyme: histidine transaminase (EC 2.6.1.38); 2-aminoadipate transaminase (EC 2.6.1.39) [Homo sapiens AADAT; Mus musculus Aadat; Saccharomyces cerevisiae S288C ARO8]; alanine-glyoxylate transaminase (EC 2.6.1.44) [Homo sapiens AGXT, AGXT2; Mus musculus Agxt, Agxt2; Saccharomyces cerevisiae S288C AGX1; Arabidopsis thaliana AGT2, AGT3, At3g08860, GGAT1, GGAT2, AGT1]; serine-pyruvate transaminase (EC 2.6.1.51) [Homo sapiens AGXT; Mus musculus Agxt; Arabidopsis thaliana AGT1]; phenylalanine(histidine) transaminase (EC 2.6.1.58); glutamine-phenylpyruvate transaminase (EC 2.6.1.64) [Homo sapiens KYAT1; Mus musculus Kyat1]
   note: natural substrates
   ids: MetaCyc RXN-7571; BRENDA BS353949
Gene names in square brackets are Swiss-Prot proteins with that EC number.

Pathway: L-histidine degradation V (MetaCyc pathway; reactions matched in BKMS-react)